Curated chemical-gene interactions, Comparative Toxicogenomics Database
Organism: Homo sapiens

The compound results in decreased activity of protein:
- CYP2C19, CYP2C9 (PMID 11225565)

Compound: Delavirdine (MeSH D020008)
